O-glutamyl-N(6)-hydroxy-L-lysine = (2S)-2-ammonio-6-[(2S)-2-ammonio-4-carboxylato-N-hydroxybutanamido]hexanoate
Rhea reaction RHEA:76403

Left side:
- O-glutamyl-N(6)-hydroxy-L-lysine [O-glutamyl-N6-hydroxy-L-lysine zwitterion]: CHEBI:195216; formula C11H21N3O6, charge 0; SMILES [NH3+][C@@H](CCCCNOC(=O)[C@@H]([NH3+])CCC(=O)[O-])C(=O)[O-]
Right side:
- (2S)-2-ammonio-6-[(2S)-2-ammonio-4-carboxylato-N-hydroxybutanamido]hexanoate: CHEBI:195217; formula C11H21N3O6, charge 0; SMILES [NH3+][C@@H](CCCCN(O)C(=O)[C@@H]([NH3+])CCC(=O)[O-])C(=O)[O-]
Reaction SMILES (left to right): [NH3+][C@@H](CCCCNOC(=O)[C@@H]([NH3+])CCC(=O)[O-])C(=O)[O-]>>[NH3+][C@@H](CCCCN(O)C(=O)[C@@H]([NH3+])CCC(=O)[O-])C(=O)[O-]
Status: approved, chemically balanced.
Comment: This reaction can occur spontaneously.

Literature: PMID:34893622
